Ubiquitin E3 ligase (FBXO31, SKP1A, CUL1, RBX1)
Homo sapiens, CORUM

Ubiquitin E3 ligases covalently attach ubiquitin to a lysine residue on a target protein. Polyubiquitination marks proteins for degradation by the proteasome. FBXO31 is the chromosome 16q24.3 senescence gene, a candidate breast tumor suppressor, and a component of an SCF complex.

Functions: mitotic cell cycle; ubiquitin-dependent protein catabolic process; protein ubiquitination; protein catabolic process; cellular senescence
Purification: anti tag coimmunoprecipitation
Reference: PMID 16357137

Subunits (4):
- FBXO31 (F-box protein 31): F-box only protein 31
- SKP1 (S-phase kinase associated protein 1): S-phase kinase-associated protein 1
- CUL1 (cullin 1): Cullin-1
- RBX1 (ring-box 1): E3 ubiquitin-protein ligase RBX1
